The Cell Permeabiity Peptide (CPP) Family (TC 8.A.238)
======================================================

Transporter Classification Database family. Class 8: Accessory Factors Involved in Transport; subclass 8.A: Auxiliary transport proteins.

The Cell Permeabiity Peptide (CPP) Family Some members of this family directly, or indirectly, regulate GLUT2 gene expression and beta-cell function. They appear to play a role in cell signaling in mature and developing nerve terminals. They may also function as regulators of vesicle transport, through interactions with the JNK-signaling components and motor proteins. They function as anti-apoptotic proteins. Their levels seem to influence the beta-cell death or survival response (Harders et al. 2024).